MNXR204178: reaction in the MetaNetX namespace

Reaction: L-alanine + L-histidine = carnosine + H2O
Mass and charge balanced.
Compounds:
- L-alanine (MNXM1105732; chebi:57972), C3H7NO2, charge 0, SMILES C[C@H]([NH3+])C(=O)[O-]
- L-histidine (MNXM1107769; chebi:57595), C6H9N3O2, charge 0, SMILES [NH3+][C@@H](CC1=CNC=N1)C(=O)[O-]
- carnosine (MNXM726951; chebi:57485), C9H14N4O3, charge 0, SMILES [NH3+]CCC(=O)N[C@@H](CC1=CNC=N1)C(=O)[O-]
- H2O (WATER; mnx:WATER), H2O, charge 0, SMILES [H]O[H]

The same reaction in each source database:
- VMH ALAHIS1c: Water + L-alanyl-L-histidine => L-alanine + L-histidine
